Reaction: 5-methyltryptophan + O2 = 5-Methyl-N-formylkynurenine
Mass and charge balanced.
Compounds:
- 5-methyltryptophan (MNXM38241; chebi:52524), C12H14N2O2, charge 0, SMILES CC1=CC2=C(C=C1)NC=C2CC(N)C(=O)O
- O2 (MNXM735438; chebi:15379), O2, charge 0, SMILES O=O
- 5-Methyl-N-formylkynurenine (MNXM819779; sabiorkM:31152), C12H14N2O4, charge 0, SMILES CN(C=O)C1=CC=CC=C1C(=O)CC(N)C(=O)O

The same reaction in each source database:
- SABIO-RK: O2 + 5-Methyltryptophan = 5-Methyl-N-formylkynurenine

Names: tryptophan 2,3-dioxygenase; indoleamine 2,3-dioxygenase
EC numbers: 1.13.11.11 (tryptophan 2,3-dioxygenase); 1.13.11.52 (indoleamine 2,3-dioxygenase)
Source identifiers: SABIO-RK 15109
MetaNetX MNXR172883
